Thiamine diphosphate biosynthesis in Bacillus cereus (strain AH820)

Class: Cofactor biosynthesis

Member: Phosphomethylpyrimidine synthase, gene thiC (BCAH820_5316), UniProt B7JGF0, EC 4.1.99.17
  5-amino-1-(5-phospho-beta-D-ribosyl)imidazole + S-adenosyl-L-methionine = 4-amino-2-methyl-5-(phosphooxymethyl)pyrimidine + CO + 5'-deoxyadenosine + formate + L-methionine + 3 H(+) [RHEA:24840]
  Cofactors: [4Fe-4S] cluster
  Function: Catalyzes the synthesis of the hydroxymethylpyrimidine phosphate (HMP-P) moiety of thiamine from aminoimidazole ribotide (AIR) in a radical S-adenosyl-L-methionine (SAM)-dependent reaction.
  Evidence for the pathway: by sequence model
Member: Thiazole synthase, gene thiG (BCAH820_0809), UniProt B7JRB1, EC 2.8.1.10
  [ThiS sulfur-carrier protein]-C-terminal-Gly-aminoethanethioate + 2-iminoacetate + 1-deoxy-D-xylulose 5-phosphate = [ThiS sulfur-carrier protein]-C-terminal Gly-Gly + 2-[(2R,5Z)-2-carboxy-4-methylthiazol-5(2H)-ylidene]ethyl phosphate + 2 H2O + H(+) [RHEA:26297]
  Location: Cytoplasm
  Evidence for the pathway: by sequence model
Member: Probable tRNA sulfurtransferase, gene thiI (BCAH820_4765), UniProt B7JS23, EC 2.8.1.4
  [ThiI sulfur-carrier protein]-S-sulfanyl-L-cysteine + a uridine in tRNA + 2 reduced [2Fe-2S]-[ferredoxin] + ATP + H(+) = [ThiI sulfur-carrier protein]-L-cysteine + a 4-thiouridine in tRNA + 2 oxidized [2Fe-2S]-[ferredoxin] + AMP + diphosphate [RHEA:24176]
  [ThiS sulfur-carrier protein]-C-terminal Gly-Gly-AMP + S-sulfanyl-L-cysteinyl-[cysteine desulfurase] + AH2 = [ThiS sulfur-carrier protein]-C-terminal-Gly-aminoethanethioate + L-cysteinyl-[cysteine desulfurase] + A + AMP + 2 H(+) [RHEA:43340]
  Location: Cytoplasm
  Evidence for the pathway: by sequence model

Sub-pathway: 4-methyl-5-(2-phosphoethyl)-thiazole from 5-(2-hydroxyethyl)-4-methylthiazole
Step 1 of 1: Hydroxyethylthiazole kinase, gene thiM (BCAH820_0419), UniProt B7JN71, EC 2.7.1.50
  5-(2-hydroxyethyl)-4-methylthiazole + ATP = 4-methyl-5-(2-phosphooxyethyl)-thiazole + ADP + H(+) [RHEA:24212]
  Cofactors: Mg(2+)
  Evidence for the pathway: by sequence model

Sub-pathway: thiamine phosphate from 4-amino-2-methyl-5-diphosphomethylpyrimidine and 4-methyl-5-(2-phosphoethyl)-thiazole
Step 1 of 1: Thiamine-phosphate synthase, gene thiE (BCAH820_0420), UniProt B7JN72, EC 2.5.1.3
  2-[(2R,5Z)-2-carboxy-4-methylthiazol-5(2H)-ylidene]ethyl phosphate + 4-amino-2-methyl-5-(diphosphooxymethyl)pyrimidine + 2 H(+) = thiamine phosphate + CO2 + diphosphate [RHEA:47844]
  2-(2-carboxy-4-methylthiazol-5-yl)ethyl phosphate + 4-amino-2-methyl-5-(diphosphooxymethyl)pyrimidine + 2 H(+) = thiamine phosphate + CO2 + diphosphate [RHEA:47848]
  4-methyl-5-(2-phosphooxyethyl)-thiazole + 4-amino-2-methyl-5-(diphosphooxymethyl)pyrimidine + H(+) = thiamine phosphate + diphosphate [RHEA:22328]
  Cofactors: Mg(2+)
  Function: Condenses 4-methyl-5-(beta-hydroxyethyl)thiazole monophosphate (THZ-P) and 2-methyl-4-amino-5-hydroxymethyl pyrimidine pyrophosphate (HMP-PP) to form thiamine monophosphate (TMP).
  Evidence for the pathway: by sequence model
